An enzyme

Reaction
  sepiapterin + H2O = xanthopterin-B2 + NH3

Reactions in KEGG
  Sepiapterin + H2O <=> Xanthopterin-B2 + Ammonia (R02974)

Substrates
  sepiapterin; H2O

Products
  xanthopterin-B2; NH3

The enzyme described above: sepiapterin deaminase
EC 3.5.4.24
Class: Hydrolases > Acting on carbon-nitrogen bonds, other than peptide bonds > In cyclic amidines
Systematic name: sepiapterin aminohydrolase

Comment
  Also acts on isosepiapterin, but more slowly.

History
  EC 3.5.4.24 created 1976

References
  Tsusue M. Studies on sepiapterin deaminase from the silkworm, Bombyx mori. Purification and some properties of the enzyme. J Biochem (Tokyo) 69:781-8 (1971) PMID:5572808
